L-leucine biosynthesis in Rhodopseudomonas palustris (strain ATCC BAA-98 / CGA009)

Class: Amino-acid biosynthesis

Sub-pathway: L-leucine from 3-methyl-2-oxobutanoate
Step 1 of 4: 2-isopropylmalate synthase, gene leuA (RPA2046), UniProt Q6N858, EC 2.3.3.13
  3-methyl-2-oxobutanoate + acetyl-CoA + H2O = (2S)-2-isopropylmalate + CoA + H(+) [RHEA:21524]
  Cofactors: Mn(2+)
  Location: Cytoplasm
  Function: Catalyzes the condensation of the acetyl group of acetyl-CoA with 3-methyl-2-oxobutanoate (2-ketoisovalerate) to form 3-carboxy-3-hydroxy-4-methylpentanoate (2-isopropylmalate).
  Evidence for the pathway: by sequence model
Step 2 of 4: 3-isopropylmalate dehydratase large subunit, gene leuC (RPA0240), UniProt Q6ND69, EC 4.2.1.33
  (2R,3S)-3-isopropylmalate = (2S)-2-isopropylmalate [RHEA:32287]
  Cofactors: [4Fe-4S] cluster
  Function: Catalyzes the isomerization between 2-isopropylmalate and 3-isopropylmalate, via the formation of 2-isopropylmaleate.
  Evidence for the pathway: by sequence model
Step 2 of 4: 3-isopropylmalate dehydratase small subunit, gene leuD (RPA0235), UniProt Q6ND74, EC 4.2.1.33
  (2R,3S)-3-isopropylmalate = (2S)-2-isopropylmalate [RHEA:32287]
  Function: Catalyzes the isomerization between 2-isopropylmalate and 3-isopropylmalate, via the formation of 2-isopropylmaleate.
  Evidence for the pathway: by sequence model
Step 3 of 4: 3-isopropylmalate dehydrogenase, gene leuB (RPA0227), UniProt Q6ND82, EC 1.1.1.85
  (2R,3S)-3-isopropylmalate + NAD(+) = 4-methyl-2-oxopentanoate + CO2 + NADH [RHEA:32271]
  Cofactors: Mg(2+), Mn(2+)
  Location: Cytoplasm
  Evidence for the pathway: by sequence model
